Automatic matches of the figure's words to Homo sapiens gene names (unchecked): LDLR, PCSK9, ABCA1

Caption: Schematic diagram of the regulatory effects of H2S on PCSK9 expression and lipid metabolism. Solid lines show the pathway of H2S regulating the LDLR, which is concluded by the research results of this study. The dotted line is speculative as to why H2S increases LDLR, but does not increase the intracellular lipid content of HepG2 cells. H2S, hydrogen sulfide; PCSK9, proprotein convertase subtilisin/kexin type 9; LDLR, low-density lipoprotein receptor.
Paper: Hydrogen sulfide inhibits PCSK9 expression through the PI3K/Akt-SREBP-2 signaling pathway to influence lipid metabolism in HepG2 cells. Jun Xiao, et al. Int J Mol Med. 2019 May;43(5):2055-2063. PMC6443339, F12
Pathway figure: Regulatory effects of H2S on PCSK9 expression and lipid metabolism
